Organism: Francisella tularensis subsp. holarctica (strain FTNF002-00 / FTA)

Member: Thymidylate synthase, gene thyA (FTA_0755), UniProt A7NB78, EC 2.1.1.45
  dUMP + (6R)-5,10-methylene-5,6,7,8-tetrahydrofolate = 7,8-dihydrofolate + dTMP [RHEA:12104]
  Location: Cytoplasm
  Evidence for the pathway: by sequence model

Pathway: dTTP biosynthesis (pyrimidine metabolism) in Francisella tularensis subsp. holarctica (strain FTNF002-00 / FTA).
